Curated chemical-gene interactions, Comparative Toxicogenomics Database
Organism: Gallus gallus

Interactions in context:
- the compound binds to and results in increased activity of ESR1 protein (PMID 33049310)

Compound: tributyl phosphate (MeSH C009524)
